MNXR169901: methylcytosine dioxygenase

Reaction: a 5-methyl-2'-deoxycytidine in DNA (MNXM1090308) + 2-oxoglutarate (MNXM1368744) + O2 (MNXM735438) = a 5-hydroxymethyl-2'-deoxycytidine in DNA (MNXM1090627) + CO2 (MNXM13) + succinate (MNXM25)
Not balanced or not checked.
EC numbers: 1.14.11.80 (methylcytosine dioxygenase)

The same reaction in each source database:
- Rhea 52636: a 5-methyl-2'-deoxycytidine in DNA + 2-oxoglutarate + O2 = a 5-hydroxymethyl-2'-deoxycytidine in DNA + succinate + CO2
